tribbles homolog 1/2
KEGG ortholog K08814
Symbol: TRIB1_2

[Functional classification]
  KEGG Orthology (KO) > Brite Hierarchies > Protein families: metabolism > Protein kinases
  Protein kinases > Serine/threonine kinases: CAMK group > Trbl family

[Genes in model organisms]
  Homo sapiens (human): TRIB1, TRIB2
  Mus musculus (house mouse): Trib1, Trib2
  Drosophila melanogaster (fruit fly): trbl
  Rattus norvegicus (rat): Trib2, Trib1
  Danio rerio (zebrafish): trib2, trib1

[References]
  Kiss-Toth E et al. Human tribbles, a protein family controlling mitogen-activated protein kinase cascades. J Biol Chem 279:42703-8 (2004) doi:10.1074/jbc.M407732200
  Yokoyama T and Nakamura T. Tribbles in disease: Signaling pathways important for cellular function and neoplastic transformation. Cancer Sci 102:1115-22 (2011) doi:10.1111/j.1349-7006.2011.01914.x
